Text mining of the figure suggests these Homo sapiens genes: MST1, SAV1, LATS1, LATS2, TEAD1

Caption: Schematic representation of the core components of the Hippo signaling pathway. Several physiological and pathological signals can activate the Hippo signaling pathway in the heart. The physiological signal includes cell–cell interaction, cytokines, and growth factors, whereas the pathological signal includes oxidative stress (ischemia-reperfusion injury), mechanical stress (pressure overload) and injury (myocardial infarction). The core Hippo signaling pathway consists of serine/threonine kinases, transcriptional coactivators, and transcription factors. Upon activation, the upstream kinases (Mst1/2, Lats1/2, Sav1, and MOB1) promote phosphorylation of downstream mediators Yap and Taz, resulting in their cytoplasmic retention or degradation. In contrast, inactivation of upstream kinases leads to nuclear translocation of Yap and Taz, where they bind to various transcription factors including Tead factors (Tead1-4) and regulate target gene expression.
Paper: The Hippo Signaling Pathway in Cardiac Development and Diseases. Masum M. Mia, et al. Front Cell Dev Biol. 2019;7:211. PMC6779857, F1
Pathway figure: The core components of the Hippo signaling pathway
